MONOLIGNOL_BIOSYNTHESIS_COMT-LIKE
Arabidopsis thaliana, PlantGSEA

Monolignol Biosynthesis ,COMT-like

Genes were annotated using Genemark.hmm (Lukashin and Borodovsky, 1998) prediction. Annotation was further refined using Eugene (Schiex et al., 2001) and manually, taking into account EST data and family similarities. Expression of genes was confirmed using RT-PCR.

Collection: TAIR Gene Family

Genes (13):
- AT5G37170 (O-methyltransferase family protein)
- IGMT3 (O-methyltransferase family protein)
- AT5G53810 (O-methyltransferase family protein)
- IGMT1 (O-methyltransferase family protein)
- AT1G63140 (O-methyltransferase family protein)
- AT3G53140 (O-methyltransferase family protein)
- AT1G77530 (O-methyltransferase family protein)
- IGMT4 (O-methyltransferase family protein)
- AT1G77520 (O-methyltransferase family protein)
- AT1G33030 (O-methyltransferase family protein)
- AT1G51990 (O-methyltransferase family protein)
- IGMT2 (O-methyltransferase family protein)
- IGMT5 (O-methyltransferase family protein)
